MNXR135005: Cytidine- 3',5'-Cyclic Monophosphate transport in via proton symport

Reaction: PMF (MNXM01) [side 1] + 3',5'-cyclic CMP (MNXM3162) [side 1] = PMF (MNXM01) [side 2] + 3',5'-cyclic CMP (MNXM3162) [side 2]
Mass and charge balanced. Transport between compartments.

The same reaction in each source database:
- ModelSEED rxn05719 (Cytidine- 3',5'-Cyclic Monophosphate transport in via proton symport): H+ [outside] + 3',5'-Cyclic CMP [outside] = H+ [inside] + 3',5'-Cyclic CMP [inside]
